Regulon: RafR regulon
Organism: Bifidobacterium breve DSM 20213
Source: RegPrecise 3
Regulator type: Transcription factor
Regulation mode: activator
Size: 4 genes in 2 operons
Method: comparative genomics reconstruction; positions are relative to the first gene's start codon
Biological process: Raffinose utilization
Regulator family: ROK
Regulator locus tag: BIFBRE_00617
Regulog: RafR - Bifidobacteriaceae

Regulated operons:
Operon rafB-rafC-rafD
  Site: TTTATTGCGTTAATCACAAAATA at -152 (score 5.5)
  rafB (BIFBRE_00616): Raffinose ABC transporter, substrate-binding protein
  rafC (BIFBRE_00615): Raffinose ABC transporter, permease protein 1
  rafD (BIFBRE_00614): Raffinose ABC transporter, permease protein 2
Operon rafR
  Site: TATTTTGTGATTAACGCAATAAA at -25 (score 5.5)
  rafR (BIFBRE_00617): Raffinose utilization transcriptional regulator, ROK family
